MNXR114344: S-adenosyl-L-methionine:dTDP-4-oxo-2,6-dideoxy-L-mannose 3-O-methyltransferase

Reaction: S-adenosyl-L-homocysteine + dTDP-3-O-methyl-4-oxo-2,6-dideoxy-L-mannose + H(+) = S-adenosyl-L-methionine + dTDP-4-oxo-2,6-dideoxy-L-mannose
Mass and charge balanced.
EC numbers: 2.1.1.-

The same reaction in each source database:
- KEGG R11041 (S-adenosyl-L-methionine:dTDP-4-oxo-2,6-dideoxy-L-mannose 3-O-methyltransferase): S-Adenosyl-L-methionine + dTDP-4-oxo-2,6-dideoxy-L-mannose <=> S-Adenosyl-L-homocysteine + dTDP-3-O-methyl-4-oxo-2,6-dideoxy-L-mannose
